Glycine biosynthesis in Pelotomaculum thermopropionicum (strain DSM 13744 / JCM 10971 / SI)

Class: Amino-acid biosynthesis

Sub-pathway: glycine from L-serine
Step 1 of 1: Serine hydroxymethyltransferase, gene glyA (PTH_2824), UniProt A5CYB7, EC 2.1.2.1
  (6R)-5,10-methylene-5,6,7,8-tetrahydrofolate + glycine + H2O = (6S)-5,6,7,8-tetrahydrofolate + L-serine [RHEA:15481]
  Cofactors: pyridoxal 5'-phosphate
  Location: Cytoplasm
  Evidence for the pathway: by sequence model
